S-adenosyl-L-methionine biosynthesis in Francisella tularensis subsp. holarctica (strain FTNF002-00 / FTA)

Class: Amino-acid biosynthesis

Sub-pathway: S-adenosyl-L-methionine from L-methionine
Step 1 of 1: S-adenosylmethionine synthase, gene metK (FTA_1842), UniProt A7NEB4, EC 2.5.1.6
  L-methionine + ATP + H2O = S-adenosyl-L-methionine + phosphate + diphosphate [RHEA:21080]
  Cofactors: Mg(2+), K(+)
  Location: Cytoplasm
  Function: Catalyzes the formation of S-adenosylmethionine (AdoMet) from methionine and ATP. The overall synthetic reaction is composed of two sequential steps, AdoMet formation and the subsequent tripolyphosphate hydrolysis which occurs prior to release of AdoMet from the enzyme.
  Evidence for the pathway: by sequence model
